Candidate Homo sapiens genes, from OCR of the figure and alias matching: EPO, BCR, IL3, EGFR, IL7, IL5, ATM, SNAR-E
Candidate Mus musculus genes, from OCR of the figure and alias matching: Epo, Bcr, Il3, Egfr, Il7, Il5, gs, Gs, Atm

Caption: Network of canonical pathways (Wikipathways and KEGG) significantly enriched for genes identified by Bi-miR-34a pull-down (A) or down-regulated following miR-34a over-expression (B) in HCT116 and K562 cells. Each pathway is represented by a node in the network. The node size increases with the number of identified genes in the pathway and the node color represents the p-value based on the hypergeometric distribution (see key). Pathways that are not significantly enriched in an experiment are still shown, but are in gray. The number of genes shared between two pathways is represented by an edge whose thickness increases with the number of shared genes. The pull-down enriched pathways (A) suggest that miR-34a extensively targets growth factor, signal transduction and cell cycle control pathways. The integrated outcome of both direct and indirect effects of miR-34a on gene expression in (B) is suppression of expression of genes participating in downstream signaling, cell cycle and DNA repair pathways.
Paper: Capture of MicroRNA–Bound mRNAs Identifies the Tumor Suppressor miR-34a as a Regulator of Growth Factor Signaling. Ashish Lal, et al. PLoS Genet. 2011 Nov;7(11):e1002363. PMC3213160, F3
Pathway figure: Capture of MicroRNA–Bound mRNAs Identifies the Tumor Suppressor miR-34a as a Regulator of Growth Factor Signaling
